Spheroidene biosynthesis: steps and enzymes across species

Class: Carotenoid biosynthesis. Curated in 4 organisms.

Members:
- Hydroxyneurosporene desaturase (EC 1.3.99.27), 3 proteins: rhodopin + A = (3E)-3,4-didehydrorhodopin + AH2
- Demethylspheroidene O-methyltransferase (EC 2.1.1.210), 3 proteins: demethylspheroidene + S-adenosyl-L-methionine = spheroidene + S-adenosyl-L-homocysteine + H(+)
- Spheroidene monooxygenase (EC 1.14.15.9), 3 proteins: spheroidene + 4 reduced [2Fe-2S]-[ferredoxin] + 2 O2 + 4 H(+) = spheroiden-2-one + 4 oxidized [2Fe-2S]-[ferredoxin] + 3 H2O; spirilloxanthin + 4 reduced [2Fe-2S]-[ferredoxin] + 2 O2 + 4 H(+) = 2-oxospirilloxanthin + 4 oxidized [2Fe-2S]-[ferredoxin] + 3 H2O; 2-oxospirilloxanthin + 4 reduced [2Fe-2S]-[ferredoxin] + 2 O2 + 4 H(+) = 2,2'-dioxospirilloxanthin + 4 oxidized [2Fe-2S]-[ferredoxin] + 3 H2O; spheroidene + 2 reduced [2Fe-2S]-[ferredoxin] + O2 + 2 H(+) = 2-hydroxyspheroidene + 2 oxidized [2Fe-2S]-[ferredoxin] + H2O; 2-hydroxyspheroidene + 2 reduced [2Fe-2S]-[ferredoxin] + O2 + 2 H(+) = 2,2-dihydroxyspheroidene + 2 oxidized [2Fe-2S]-[ferredoxin] + H2O; 2,2-dihydroxyspheroidene = spheroiden-2-one + H2O; spirilloxanthin + 2 reduced [2Fe-2S]-[ferredoxin] + O2 + 2 H(+) = 2-hydroxyspirilloxanthin + 2 oxidized [2Fe-2S]-[ferredoxin] + H2O; 2-hydroxyspirilloxanthin + 2 reduced [2Fe-2S]-[ferredoxin] + O2 + 2 H(+) = 2,2-dihydroxyspirilloxanthin + 2 oxidized [2Fe-2S]-[ferredoxin] + H2O; 2,2-dihydroxyspirilloxanthin = 2-oxospirilloxanthin + H2O; 2-oxospirilloxanthin + 2 reduced [2Fe-2S]-[ferredoxin] + O2 + 2 H(+) = 2'-hydroxy-2-oxospirilloxanthin + 2 oxidized [2Fe-2S]-[ferredoxin] + H2O; 2'-hydroxy-2-oxospirilloxanthin + 2 reduced [2Fe-2S]-[ferredoxin] + O2 + 2 H(+) = 2',2'-dihydroxy-2-oxospirilloxanthin + 2 oxidized [2Fe-2S]-[ferredoxin] + H2O; 2',2'-dihydroxy-2-oxospirilloxanthin = 2,2'-dioxospirilloxanthin + H2O
- Acyclic carotenoid 1,2-hydratase (EC 4.2.1.131), 3 proteins: rhodopin = all-trans-lycopene + H2O; 1-hydroxy-all-trans-1,2-dihydro-neurosporene = all-trans-neurosporene + H2O
- Protein CrtK, 1 protein
- Protein CrtJ, 1 protein
